Pathway figure: Combining Metabolic Engineering and Multiplexed Screening Methods for 3-Hydroxypropionic Acid Production in Pichia pastoris
Paper: Combining Metabolic Engineering and Multiplexed Screening Methods for 3-Hydroxypropionic Acid Production in Pichia pastoris . Albert Fina, et al. Front Bioeng Biotechnol. 2022;10:942304. PMC9354023, F1
Text mining of the figure suggests these Homo sapiens genes: PDCL, ATP8A2, PLA2G15, ACSS2, ACCS, APRT, MFAP1, DECR1, ADHFE1, ACACA, BCL2A1, WDTC1

Caption: Summary of metabolic engineering strategies for the optimisation of 3-HP production in P. pastoris. Strain engineering started from the 3-HP producing strain PpHP6 containing the malonyl-CoA to 3-HP pathway (). Heterologous enzymes are depicted in yellow, endogenous enzymes being overexpressed are shown in green, and the enzymes catalyzing the reactions of genes being deleted are shown in red. The (2x) indicates that a second copy of the MCR-CCa gene was introduced. Enzyme abbreviations: Pdc1, pyruvate decarboxylase; Ald6Sc , aldehyde dehydrogenase from S. cerevisiae; ACSSe L641P, acetyl-CoA synthase from S. enterica with the mutation L641P; Acc1Yl , acetyl-CoA carboxylase from Y. lipolytica; Acc1S1132A, acetyl-CoA carboxylase from P. pastoris with the mutation S1132A; MCR-CCa , C-terminal domain of the malonyl-CoA reductase from C. aurantiacus; MCR-NCa , N-terminal domain of the malonyl-CoA reductase from C. aurantiacus; cPos5Sc , NADH kinase from S. cerevisiae relocated into the cytoplasm; ArDH, D-arabitol dehydrogenase.
